References for The Calnexin (Calnexin) Family (TC 8.A.165)

Lee, S., Y. Shin, K. Kim, Y. Song, Y. Kim, and S.W. Kang. (2020). Protein Translocation Acquires Substrate Selectivity Through ER Stress-Induced Reassembly of Translocon Auxiliary Components. Cells 9:.
Margulies, D.H., J. Jiang, and K. Natarajan. (2020). Structural and dynamic studies of TAPBPR and Tapasin reveal the mechanism of peptide loading of MHC-I molecules. Curr Opin Immunol 64: 71-79.
Noble, K., A. Matthew, T. Burdyga, and S. Wray. (2009). A review of recent insights into the role of the sarcoplasmic reticulum and Ca entry in uterine smooth muscle. Eur J Obstet Gynecol Reprod Biol 144Suppl1: S11-19.
Obeid, M., A. Tesniere, T. Panaretakis, R. Tufi, N. Joza, P. van Endert, F. Ghiringhelli, L. Apetoh, N. Chaput, C. Flament, E. Ullrich, S. de Botton, L. Zitvogel, and G. Kroemer. (2007). Ecto-calreticulin in immunogenic chemotherapy. Immunol Rev 220: 22-34.
Shen, H., Y. Xie, Y. Wang, Y. Xie, Y. Wang, Z. Su, L. Zhao, S. Yao, X. Cao, J. Liang, J. Long, R. Zhong, J. Tang, S. Wang, L. Zhang, X. Wang, B. Stork, L. Cui, and W. Wu. (2025). The ER protein CANX (calnexin)-mediated autophagy protects against alzheimer disease. Autophagy 21: 1096-1115.